LY2112688
Macaca mulatta, Comparative Toxicogenomics Database, MeSH C579664

Interactions in context:
- LY2112688 binds to and results in increased activity of MC4R protein (PMID 23048186)

Effects on cell and tissue processes:
- LY2112688 results in increased negative regulation of feeding behavior (PMID 23048186)
- LY2112688 affects regulation of blood pressure, in Heart (PMID 23048186)
- LY2112688 affects regulation of heart rate, in Heart (PMID 23048186)
